# Runx2 (runt related transcription factor 2)

Organism: Mus musculus
Source: TRRUST v2
Content: regulatory links found by sentence-based text mining and checked by hand

Activated targets (30):
- Alpl (alkaline phosphatase, liver/bone/kidney): PMID 23287548
- Asrgl1 (asparaginase like 1): PMID 15383550
- Bax (BCL2-associated X protein): PMID 19894220
- Bglap (bone gamma carboxyglutamate protein): PMID 10088730, 10440929, 12145306, 20116374, 20578243, 21147283, 12110689, 12403780, 16613847, 17167770, 17707335, 18821584 and 4 more
- Bglap2 (bone gamma-carboxyglutamate protein 2): PMID 15292260, 17439944, 18821584, 19324883, 20717926, 21471200, 24106268, 12151083
- Col10a1 (collagen, type X, alpha 1): PMID 21887706, 25028519, 12952936, 22223437
- Col1a1 (collagen, type I, alpha 1): PMID 23159876, 26208651
- Col1a2 (collagen, type I, alpha 2): PMID 26208651
- Col2a1 (collagen, type II, alpha 1): PMID 16029574
- Cyp19a1 (cytochrome P450, family 19, subfamily a, polypeptide 1): PMID 20231365
- Dkk1 (dickkopf WNT signaling pathway inhibitor 1): PMID 16813524
- Dspp (dentin sialophosphoprotein): PMID 12489178, 20843790
- Elanee: PMID 14594802
- Fgf3 (fibroblast growth factor 3): PMID 15136142
- Fgr18: PMID 17050674
- Gja3 (gap junction protein, alpha 3): PMID 23376077
- Ibsp (integrin binding sialoprotein): PMID 15020240, 16000302, 19324883, 24106268
- Ihh (Indian hedgehog): PMID 15183720, 15107406
- Lgals3 (lectin, galactose binding, soluble 3): PMID 12604608
- Mgp (matrix Gla protein): PMID 19306294
- Mmp13 (matrix metallopeptidase 13): PMID 25802132, 19415460
- Pttg1ip (pituitary tumor-transforming 1 interacting protein): PMID 15190888
- Shox2 (SHOX homeobox 2): PMID 22916278
- Smurf1 (SMAD specific E3 ubiquitin protein ligase 1): PMID 23042144, 24631292
- Sox5 (SRY (sex determining region Y)-box 5): PMID 20181744
- Sox6 (SRY (sex determining region Y)-box 6): PMID 20181744
- Sp7 (Sp7 transcription factor 7): PMID 11792318, 16000303, 16574347
- Spp1 (secreted phosphoprotein 1): PMID 16195230, 16670084, 23644099, 10066751, 18410224, 24106268
- Tcf7 (transcription factor 7, T cell specific): PMID 20890621
- Tg (thyroglobulin): PMID 21945616, 20375239

Repressed targets (6):
- Axin2 (axin 2): PMID 23300083
- Ddx5 (DEAD box helicase 5): PMID 17960593
- Hes1 (hes family bHLH transcription factor 1): PMID 20740684
- Nr2f2 (nuclear receptor subfamily 2, group F, member 2): PMID 22493443
- Pparg (peroxisome proliferator activated receptor gamma): PMID 15205891
- Smad6 (SMAD family member 6): PMID 17215250

Targets reported both ways (2):
- Sox9 (SRY (sex determining region Y)-box 9): PMID 16029574, 15703179
- Tnfsf11 (tumor necrosis factor (ligand) superfamily, member 11): PMID 16914731, 16598781, 16283360, 17967138, 18814144, 21454810

Targets, direction not stated (19):
- Atf6 (activating transcription factor 6): PMID 22102412
- Bmp2 (bone morphogenetic protein 2): PMID 15765505
- Crebzf (CREB/ATF bZIP transcription factor): PMID 24389415
- Csn2 (casein beta): PMID 15798204
- Cyp11a1 (cytochrome P450, family 11, subfamily a, polypeptide 1): PMID 19342447
- Enpp1 (ectonucleotide pyrophosphatase/phosphodiesterase 1): PMID 19049325, 20803545
- Fgf18 (fibroblast growth factor 18): PMID 17158875
- Gdf10 (growth differentiation factor 10): PMID 22537242
- Hbegf (heparin-binding EGF-like growth factor): PMID 24136232
- Ifi204 (interferon activated gene 204): PMID 18636074
- Ikzf1 (IKAROS family zinc finger 1): PMID 18804520
- Lef1 (lymphoid enhancer binding factor 1): PMID 19650108
- Mcm3 (minichromosome maintenance complex component 3): PMID 21676869
- mt-Co2 (cytochrome c oxidase II, mitochondrial): PMID 21436263
- Or10a4 (olfactory receptor family 10 subfamily A member 4): PMID 21676869
- Osr1 (odd-skipped related transcription factor 1): PMID 18804520
- Panx3 (pannexin 3): PMID 21915903
- Thbs1 (thrombospondin 1): PMID 23846726
- Zfp64 (zinc finger protein 64): PMID 18430783
